Ortholog: Delta4-3-oxosteroid 5beta-reductase
KEGG ortholog K22419
Symbol: VEP1
EC: 1.3.1.3

Functional classification:
- KEGG Orthology (KO) > Not Included in Pathway or Brite > Unclassified: metabolism > Enzymes with EC numbers
- Enzymes > 1. Oxidoreductases > 1.3  Acting on the CH-CH group of donors > 1.3.1  With NAD+ or NADP+ as acceptor > 1.3.1.3  Delta4-3-oxosteroid 5beta-reductase

Genes in model organisms:
- Arabidopsis thaliana (thale cress): VEP1
- Oryza sativa japonica (Japanese rice): 107275612, 4343823

Cross-references:
- GO: 0047787

References:
- Herl V et al. The VEP1 gene (At4g24220) encodes a short-chain dehydrogenase/reductase with 3-oxo-Delta4,5-steroid 5beta-reductase activity in Arabidopsis thaliana L. Biochimie 91:517-25 (2009) doi:10.1016/j.biochi.2008.12.005
